Ferroptosis by PI3K/Akt signaling pathway: a promising therapeutic axis in cancer
Regulation of ferroptosis by PI3K/Akt signaling pathway: a promising therapeutic axis in cancer. Hua Su, et al. Front Cell Dev Biol. 2024;12(NA). PMC10982379, F4

PI3K/Akt pathway-mediated GPX4 and SLC7A11 regulation inhibits ferroptosis

Automatic matches of the figure's words to Homo sapiens gene names (unchecked): SLC7A11, ABCD1, ABCC5, CCT3, STAT3, ARG2, CKB, TIMP1, GPX4, MGST1
